Glycogen synthase
Oryctolagus cuniculus, CORUM

Functions: glycogen biosynthetic process
Cell line: skeletal muscle
Purification: molecular sieving
Reference: PMID 3121316

Subunits (2):
- GYG1 (glycogenin 1): Glycogenin-1
- GYS1 (glycogen synthase 1): Glycogen [starch] synthase, muscle
